Compound: 8-(1,1-Dimethylallyl)kaempferide
KEGG compound C11580
Also called: 8-(1,1-DMA)kaempferide

## Properties
- Formula: C21H20O6
- Exact mass: 368.1260
- Mol weight: 368.38

## Classification
- Lipids > PK  Polyketides > PK12 Flavonoids > PK1211 Flavones and Flavonols
- Phytochemical compounds > Flavonoids > Flavonoids > Flavonols

## Cross-references
- PubChem: 13745
- ChEBI: 2301
- LIPIDMAPS: LMPK12110560
- KNApSAcK: C00005004
- J-GLOBAL: J2.775.209H
